CMP-3-deoxy-D-manno-octulosonate biosynthesis in Mesorhizobium japonicum (strain LMG 29417 / CECT 9101 / MAFF 303099) (Mesorhizobium loti (strain MAFF 303099))

Class: Nucleotide-sugar biosynthesis

Sub-pathway: CMP-3-deoxy-D-manno-octulosonate from 3-deoxy-D-manno-octulosonate and CTP
Step 1 of 1: 3-deoxy-manno-octulosonate cytidylyltransferase, gene kdsB (mlr5497), UniProt Q98BN3, EC 2.7.7.38
  3-deoxy-alpha-D-manno-oct-2-ulosonate + CTP = CMP-3-deoxy-beta-D-manno-octulosonate + diphosphate [RHEA:23448]
  Location: Cytoplasm
  Evidence for the pathway: by sequence model
